Relations of Homo sapiens VWA5B2 in Comparative Toxicogenomics Database, through Pathway Commons

VWA5B2 is affected by 4,4'-sulfonyldiphenol [PMID 34979203]; Licochalcone B [PMID 33647349]; O-methyleugenol [PMID 32234424]; Resveratrol [PMID 23557933]; aldehyde [PMID 25014914]; aristolochic acid A [PMID 33212167]; benzo[a]pyrene [PMID 27901495, 35870112]; birabresib [PMID 35486664]; butanal [PMID 26079696]; ethylparaben [PMID 37690743]; paracetamol [PMID 29067470, 33387578]; pentanal [PMID 26079696]; propanal [PMID 26079696]; urethane [PMID 28818685]; valproic acid [PMID 29154799].